Organism: Homo sapiens
Source: CollecTRI2
Regulator class: other regulator or complex
Content: signed links from curated resources and from text mining of abstracts (ExTRI2); counts in brackets are statements of an increase or a decrease

Activated targets (2):
- TNFRSF10B (TNF receptor superfamily member 10b): GOA
- TNFRSF10A (TNF receptor superfamily member 10a): GOA

Regulator: GSN (gelsolin)
